OptFlux repository model iBif452: Orotate
Organism: an organism that the file does not name
1 reaction and 1 gene.

- 2 H+ [extraorganism] + Orotate_C5H4N2O4 [extraorganism] -> 2 H+ [cytosol] + Orotate_C5H4N2O4 [cytosol]. Orotate transport via proton symport (2 H) (periplasm), encoded by BIFADO_00789.